Regulon: PhnR2 regulon
Species: Ralstonia eutropha JMP134
Database: RegPrecise 3
Biological process: 2-aminoethylphosphonate utilization
Effector: 2-aminoethylphosphonate
Regulator family: GntR/Others
Regulator locus tag: Reut_B3719
Regulog: PhnR2 - Ralstonia
Regulator type: Transcription factor
Size: 10 genes in 4 operons
Method: comparative genomics reconstruction; positions are relative to the first gene's start codon

Regulated operons:
- phnW. Site: ATTGTCAACAAT at -273 (score 5.2). Genes: phnW (Reut_B3718): 2-aminoethylphosphonate:pyruvate aminotransferase (EC 2.6.1.37).
- phnS-phnT-phnUV-phnW. Site: ATTGTCAACAGT at -139 (score 5). Genes: phnS (Reut_B5874): 2-aminoethylphosphonate ABC transporter, periplasmic binding component (TC 3.A.1.9.1); phnT (Reut_B5873): 2-aminoethylphosphonate ABC transporter, ATP-binding protein (TC 3.A.1.9.1); phnUV (Reut_B5872): A2-aminoethylphosphonate ABC transporter, permease protein (TC 3.A.1.9.1); phnW (Reut_B5871): 2-aminoethylphosphonate:pyruvate aminotransferase (EC 2.6.1.37).
- phnR2-h16_B1948-h16_B1947. Site: ATTGTTGACAAT at -81 (score 5.2). Genes: phnR2 (Reut_B3719): 2-aminoethylphosphonate uptake and metabolism regulator, GntR family; h16_B1948 (Reut_B3720): Phosphonoacetate hydrolase (EC 3.11.1.2); h16_B1947 (Reut_B3721): Aldehyde dehydrogenase.
- Reut_B5875-Reut_B5876. Site: ACTGTTGACAAT at -45 (score 5). Genes: Reut_B5875: Transcriptional regulator, GntR family; Reut_B5876: Phosphonoacetate hydrolase (EC 3.11.1.2).
